Antagonism, Androgen receptor leads to Decrease, androgen receptor activation
Key event relationship 2130, AOP-Wiki
Upstream event: Antagonism, Androgen receptor
Downstream event: Decrease, androgen receptor activation

Taxa (evidence): mammals (high)
Life stages: During development and at adulthood (high)
Sex: Mixed (high)

Part of:
- Androgen receptor (AR) antagonism leading to short anogenital distance (AGD) in male (mammalian) offspring (AOP 306)
- Androgen receptor (AR) antagonism leading to nipple retention (NR) in male (mammalian) offspring (AOP 344)
- Androgen receptor (AR) antagonism leading to decreased fertility in females (AOP 345)
- Androgen receptor (AR) antagonism leading to hypospadias in male (mammalian) offspring (AOP 477)

Description:
The androgen receptor (AR) is a ligand-activated steroid hormone nuclear receptor (Davey & Grossmann, 2016). In its inactive state, the AR locates to the cytoplasm (Roy et al., 2001). When activated, the AR translocates to the nucleus, dimerizes, and, together with co-regulators, binds to specific DNA regulatory sequences to regulate gene transcription (Davey & Grossmann, 2016) (Lamont and Tindall, 2010). This is considered the canonical AR signaling pathway. The AR can also activate non-genomic signalling (Jin et al., 2013). However, this KER focuses on the canonical pathway.
The two main AR ligands are the androgens testosterone (T) and the more potent dihydrotestosterone (DHT). Androgens bind to the AR to mediate downstream androgenic responses, such as male development and masculinization (Rey, 2021; Walters et al., 2010). Antagonism of the AR would decrease AR activation and therefore the downstream AR-mediated effects.

Evidence collection:
This KER is considered canonical knowledge and supporting literature was mainly sourced from key review articles from the open literature.

Biological plausibility:
The biological plausibility for this KER is considered high.
The AR belongs to the steroid hormone nuclear receptor family. The AR has 3 main domains essential for its activity, the N-terminal domain, the ligand binding domain, and the DNA binding domain (Roy et al., 2001). Ligands, such as T and DHT, must bind to the ligand binding domain to activate AR allowing it to fulfill its role as a transcription factor. The binding of the ligand induces a change in AR conformation allowing it to translocate to the nucleus and congregate into a subnuclear compartment (Marcelli et al., 2006; Roy et al., 2001) homodimerize and bind to the DNA target sequences and regulate transcription of target genes. Regulation of AR target genes is greatly facilitated by numerous co-factors. Active AR signaling is essential for male reproduction and sexual development and is also crucial in several other tissues and organs such as ovaries, the immune system, bones, and muscles (Ogino et al., 2011; Prizant et al., 2014; Rey, 2021; William H. Walker, 2021).
AR antagonists can compete with or prevent in different ways AR ligand binding, thereby preventing AR activation. Antagonism of the AR can prevent translocation to the nucleus, compartmentalization, dimerization, and DNA binding. Consequently, AR cannot regulate transcription of target genes, and androgen signalling is disrupted. This can be observed using different AR activation assays such as AR dimerization, translocation, DNA binding, or transcriptional activity assays (Brown et al., 2023; OECD, 2020).

Empirical evidence:
The empirical evidence for this KER is considered high
The effects of AR antagonism have been shown in many studies in vivo and in vitro.
Several stressors can act as antagonists of the AR and lead to decreased AR activation. Some of these are detailed in an AOP key event relationship report by (Pedersen et al., 2022) and shown below, exhibiting evidence of dose-concordance:
Stressors
- Cyproterone acetate: Using the AR-CALUX reporter assay in antagonism mode, cyproterone acetate showed an IC50 of 7.1 nM (Sonneveld, 2005)
- Epoxiconazole: Using transiently AR-transfected CHO cells, epoxiconazole showed a LOEC of 1.6 µM and an IC50 of 10 µM (Kjærstad et al., 2010).
- Flutamide: Using the AR-CALUX reporter assay in antagonism mode, flutamide showed an IC50 of 1.3 µM (Sonneveld, 2005).
- Flusilazole: Using hAR-EcoScreen Assay, triticonazole showed a LOEC for antagonisms of 0.8 µM and an IC50 of 2.8 (±0.1) µM (Draskau et al., 2019).
- Prochloraz: Using transiently AR-transfected CHO cells, prochloraz showed a LOEC of 6.3 µM and an IC50 of 13 µM (Kjærstad et al., 2010).
- Propiconazole: Using transiently AR-transfected CHO cells, propiconazole showed a LOEC of 12.5 µM and an IC50 of 18 µM (Kjærstad et al., 2010).
- Tebuconazole: Using transiently AR-transfected CHO cells, tebuconazole showed a LOEC of 3.1 µM and an IC50 of 8.1 µM (Kjærstad et al., 2010).
- Triticonazole: Using hAR-EcoScreen Assay, triticonazole showed a LOEC for antagonisms of 0.2 µM and an IC50 of 0.3 (±0.01) µM (Draskau et al., 2019).
- Vinclozolin: Using the AR-CALUX reporter assay in antagonism mode, vinclozolin showed an IC50of 1.0 µM(Sonneveld, 2005).”(Pedersen et al., 2022)
Other evidence:
Known AR antagonists are used for treatment of AR-sensitive cancers such as flutamide for prostate cancer (Mahler et al., 1998).

Uncertainties and inconsistencies:
The levels of endogenous androgens (e.g. testosterone or dihydrotestosterone) and the variability in the presence and function of AR co-activators may modulate the effect of AR antagonism.

Response-response relationship:
The quantitative relationship between AR antagonism and AR activation will depend on the type of antagonist.

Time scale:
Nuclear translocation in HeLa cells transfected with AR-GFP show a response within 2 hours after ligand exposure (Marcelli et al., 2006; Szafran et al., 2008). Another assay focusing on AR binding to promoters in LNCaP cells has shown that after ligand binding, AR is able to translocate and bind to the DNA sequences within 15 min, showing the speed of AR activation (Kang et al., 2002).

Feedback loops:
AR antagonism can lead to increased AR transcript stability and levels as a compensatory mechanism in prostate cancer cells (Dart et al., 2020). In turn, in presence of increased AR levels, AR antagonists can exhibit agonistic activity (Chen et al., 2003).

Taxonomic applicability:
This KER is applicable to mammals as AR expression and activity is highly conserved (Davey & Grossmann, 2016). AR activity is important for sexual development and reproduction in both males and females (Prizant et al., 2014; Walters et al., 2010). AR function is required during development, puberty, and adulthood. It is, however, acknowledged that this KER most likely has a much broader domain of applicability extending to non-mammalian vertebrates. AOP developers are encouraged to add additional relevant knowledge to expand on the applicability to also include other vertebrates.

References:
Brown, E. C., Hallinger, D. R., Simmons, S. O., Puig-Castellví, F., Eilebrecht, E., Arnold, L., & Bioscience, P. A. (2023). High-throughput AR dimerization assay identifies androgen disrupting chemicals and metabolites. Front. Toxicol, 5, 1134783. https://doi.org/10.3389/ftox.2023.1134783
Chen, C. D., Welsbie, D. S., Tran, C., Baek, S. H., Chen, R., Vessella, R., Rosenfeld, M. G., & Sawyers, C. L. (2003). A R T I C L E S Molecular determinants of resistance to antiandrogen therapy. NATURE MEDICINE, 10(1). https://doi.org/10.1038/nm972
Dart, D. A., Ashelford, K., & Jiang, W. G. (2020). AR mRNA stability is increased with AR-antagonist resistance via 3′UTR variants. https://doi.org/10.1530/EC-19-0340
Davey, R. A., & Grossmann, M. (2016). Androgen Receptor Structure, Function and Biology: From Bench to Bedside. In Androgen Receptor Biology Clin Biochem Rev (Vol. 37, Issue 1).
Draskau, M. K., Boberg, J., Taxvig, C., Pedersen, M., Frandsen, H. L., Christiansen, S., & Svingen, T. (2019). In vitro and in vivo endocrine disrupting effects of the azole fungicides triticonazole and flusilazole. Environmental Pollution, 255, 113309. https://doi.org/10.1016/j.envpol.2019.113309
Jin, H. J., Kim, J., & Yu, J. (2013). Androgen receptor genomic regulation. In Translational Andrology and Urology (Vol. 2, Issue 3, pp. 158–177). AME Publishing Company. https://doi.org/10.3978/j.issn.2223-4683.2013.09.01
Kang, Z., Pirskanen, A., Jänne, O. A., & Palvimo, J. J. (2002). Involvement of Proteasome in the Dynamic Assembly of the Androgen Receptor Transcription Complex. Journal of Biological Chemistry, 277(50), 48366–48371. https://doi.org/10.1074/jbc.M209074200
Kjærstad, M. B., Taxvig, C., Nellemann, C., Vinggaard, A. M., & Andersen, H. R. (2010). Endocrine disrupting effects in vitro of conazole antifungals used as pesticides and pharmaceuticals. Reproductive Toxicology, 30(4), 573–582. https://doi.org/10.1016/j.reprotox.2010.07.009
Lamont, K. R., and Tindall, D. J. (2010). Androgen Regulation of Gene Expression. Adv. Cancer Res. 107, 137–162. doi:10.1016/S0065-230X(10)07005-3.
Mahler, C., Verhelst, J., and Denis, L. (1998). Clinical pharmacokinetics of the antiandrogens and their efficacy in prostate cancer. Clin. Pharmacokinet. 34, 405–417. doi:10.2165/00003088-199834050-00005/METRICS.
Marcelli, M., Stenoien, D. L., Szafran, A. T., Simeoni, S., Agoulnik, I. U., Weigel, N. L., Moran, T., Mikic, I., Price, J. H., & Mancini, M. A. (2006). Quantifying effects of ligands on androgen receptor nuclear translocation, intranuclear dynamics, and solubility. Journal of Cellular Biochemistry, 98(4), 770–788. https://doi.org/10.1002/jcb.20593
OECD (2020). Test No. 458: Stably Transfected Human Androgen Receptor Transcriptional Activation Assay for Detection of Androgenic Agonist and Antagonist Activity of Chemicals. OECD Guide. Paris: OECD Publishing doi:10.1787/9789264264366-en.
Ogino, Y., Miyagawa, S., Katoh, H., Prins, G. S., Iguchi, T., & Yamada, G. (2011). Essential functions of androgen signaling emerged through the developmental analysis of vertebrate sex characteristics. Evolution & Development, 13(3), 315–325. https://doi.org/10.1111/j.1525-142X.2011.00482.x
Pedersen, E. B., Christiansen, S., & Svingen, T. (2022). AOP key event relationship report: Linking androgen receptor antagonism with nipple retention. Current Research in Toxicology, 3, 100085. https://doi.org/10.1016/j.crtox.2022.100085
Prizant, H., Gleicher, N., & Sen, A. (2014). Androgen actions in the ovary: balance is key. Journal of Endocrinology, 222(3), R141–R151. https://doi.org/10.1530/JOE-14-0296
Rey, R. A. (2021). The Role of Androgen Signaling in Male Sexual Development at Puberty. Endocrinology, 162(2). https://doi.org/10.1210/endocr/bqaa215
Roy, A. K., Tyagi, R. K., Song, C. S., Lavrovsky, Y., Ahn, S. C., Oh, T. S., & Chatterjee, B. (2001). Androgen receptor: Structural domains and functional dynamics after ligand-receptor interaction. Annals of the New York Academy of Sciences, 949, 44–57. https://doi.org/10.1111/j.1749-6632.2001.tb04001.x
Sonneveld, E. (2005). Development of Androgen- and Estrogen-Responsive Bioassays, Members of a Panel of Human Cell Line-Based Highly Selective Steroid-Responsive Bioassays. Toxicological Sciences, 83(1), 136–148. https://doi.org/10.1093/toxsci/kfi005
Szafran, A. T., Szwarc, M., Marcelli, M., & Mancini, M. A. (2008). Androgen Receptor Functional Analyses by High Throughput Imaging: Determination of Ligand, Cell Cycle, and Mutation-Specific Effects. PLoS ONE, 3(11), e3605. https://doi.org/10.1371/journal.pone.0003605
Walters, K. A., Simanainen, U., & Handelsman, D. J. (2010). Molecular insights into androgen actions in male and female reproductive function from androgen receptor knockout models. In Human Reproduction Update (Vol. 16, Issue 5, pp. 543–558). Hum Reprod Update. https://doi.org/10.1093/humupd/dmq003
William H. Walker. (2021). Androgen Actions in the Testis and the Regulation of Spermatogenesis. In Advances in Experimental Medicine and Biology: Vol. volume 1381 (pp. 175–203).
Yeh, S., Miyamoto, H., & Chang, C. (1997). ARA70 and androgenic activity of hydroxyflutamide Hydroxyflutamide may not always be a pure antiandrogen (Vol. 349).